OptFlux repository model iAbaylyiV4: genome-scale metabolic model of Acinetobacter baylyi ADP1

The model has 996 reactions, 828 metabolites and 775 genes. Metabolites by compartment: cytosol 693, extraorganism 120, periplasm 15.
The model file names no subsystems; reactions are grouped by the subsystem or pathway that their identifiers have in BiGG, VMH, KEGG or MetaCyc, so a group may be only a fragment of its pathway.

Subsystems (reactions, genes):
- Reactions with no subsystem: 259, 176
- Transport: 148, 132
- Exchange and demand reactions: 121, 0
- superpathway of chorismate metabolism: 37, 38
- superpathway of purine nucleotides de novo biosynthesis II: 22, 18
- tRNA charging: 18, 20
- superpathway of (Kdo)2-lipid A biosynthesis: 11, 10
- peptidoglycan biosynthesis I (meso-diaminopimelate containing): 10, 10
- L-histidine biosynthesis: 10, 9
- superpathway of branched chain amino acid biosynthesis: 9, 8
- L-lysine biosynthesis I: 8, 9
- L-arginine biosynthesis I (via L-ornithine): 8, 11
- adenosylcobalamin biosynthesis II (aerobic): 8, 8
- mixed acid fermentation: 7, 10
- homolactic fermentation: 7, 7
- pyrimidine deoxyribonucleotides de novo biosynthesis III: 7, 5
- superpathway of histidine, purine, and pyrimidine biosynthesis: 7, 9
- superpathway of purines degradation in plants: 6, 3
- colanic acid building blocks biosynthesis: 6, 10
- N10-formyl-tetrahydrofolate biosynthesis: 6, 6
- superpathway of phospholipid biosynthesis I (bacteria): 5, 6
- flavin biosynthesis II (archaea): 5, 5
- methylerythritol phosphate pathway I: 5, 4
- L-arginine degradation II (AST pathway): 5, 5
- Calvin-Benson-Bassham cycle: 5, 4
- coenzyme A biosynthesis I (prokaryotic): 4, 3
- Purine metabolism: 4, 3
- dTDP-L-rhamnose biosynthesis: 4, 4
- superpathway of pyridoxal 5'-phosphate biosynthesis and salvage: 4, 4
- superpathway of aromatic compound degradation via 3-oxoadipate: 3, 2
- octane oxidation: 3, 6
- superpathway of methylglyoxal degradation: 3, 3
- NAD de novo biosynthesis II (from tryptophan): 3, 3
- catechol degradation to beta-ketoadipate: 3, 3
- benzoyl-CoA degradation I (aerobic): 3, 4
- phosphopantothenate biosynthesis I: 3, 3
- photorespiration: 3, 6
- Glycine, serine and threonine metabolism: 3, 4
- purine nucleobases degradation I (anaerobic): 3, 5
- superpathway of acetate utilization and formation: 3, 6
- nicotine biosynthesis: 2, 2
- acetoacetate degradation (to acetyl CoA): 2, 4
- L-arginine degradation VI (arginase 2 pathway): 2, 2
- superpathway of fatty acid biosynthesis initiation (E. coli): 2, 3
- L-alanine degradation I: 2, 4
- ammonia assimilation cycle III: 2, 7
- dissimilatory sulfate reduction I (to hydrogen sufide)): 2, 3
- 4-hydroxymandelate degradation: 2, 3
- biotin biosynthesis II: 2, 2
- O-antigen building blocks biosynthesis (E. coli): 2, 2
- L-cysteine biosynthesis IX (Trichomonas vaginalis): 2, 2
- L-threonine biosynthesis: 2, 4
- glutathione biosynthesis: 2, 2
- gluconeogenesis I: 2, 2
- pyridoxal 5'-phosphate salvage I: 2, 1
- capsaicin biosynthesis: 2, 1
- Pyrimidine metabolism: 2, 2
- diacylglycerol and triacylglycerol biosynthesis: 2, 1
- pyrimidine ribonucleosides salvage II: 2, 3
- L-ornithine biosynthesis II: 2, 2
- protocatechuate degradation II (ortho-cleavage pathway): 2, 2
- superpathway of allantoin degradation in yeast: 2, 2
- L-alanine degradation II (to D-lactate): 2, 3
- Entner-Doudoroff shunt: 2, 2
- heme b biosynthesis II (anaerobic): 2, 2
- biotin biosynthesis I: 2, 2
- glycine betaine biosynthesis I (Gram-negative bacteria): 2, 2
- superoxide radicals degradation: 2, 4
- siroheme biosynthesis: 2, 1
- superpathway of NAD biosynthesis in eukaryotes: 2, 2
- toxoflavin biosynthesis: 2, 1
- L-methionine biosynthesis III: 2, 3
- Alanine, aspartate and glutamate metabolism: 2, 2
- 2-methylcitrate cycle II: 2, 2
- purine nucleotides degradation II (aerobic): 2, 3
- ethanol degradation I: 2, 6
- L-threonine degradation I: 2, 2
- Nicotinate and nicotinamide metabolism: 2, 4
- superpathway of vanillin and vanillate degradation: 2, 3
- superpathay of heme b biosynthesis from glutamate: 2, 1
- 4-amino-2-methyl-5-diphosphomethylpyrimidine biosynthesis: 2, 2
- L-cysteine biosynthesis I: 2, 4
- suberin monomers biosynthesis: 2, 1
- anaerobic energy metabolism (invertebrates, cytosol): 1, 1
- D-galactarate degradation I: 1, 1
- L-histidine degradation I: 1, 1
- allantoin degradation to glyoxylate II: 1, 1
- reactive oxygen species degradation: 1, 2
- formaldehyde assimilation I (serine pathway): 1, 1
- L-threonine degradation V: 1, 1
- L-carnitine degradation I: 1, 2
- Phenylpropanoid biosynthesis: 1, 1
- superpathway of L-arginine and L-ornithine degradation: 1, 1
- Triacylglycerol degradation: 1, 2
- Glyoxylate and dicarboxylate metabolism: 1, 1
- D-gluconate degradation: 1, 1
- fatty acid beta-oxidation I: 1, 1
- urea degradation II: 1, 3
- L-tyrosine biosynthesis III: 1, 1
- ketogenesis: 1, 1
- superpathway of pyrimidine ribonucleosides salvage: 1, 1
- NAD/NADH phosphorylation and dephosphorylation: 1, 1
- D-arabinose degradation I: 1, 2
- NAD phosphorylation and dephosphorylation: 1, 1
- pyrimidine nucleobases salvage I: 1, 1
- benzoyl-CoA degradation III (anaerobic): 1, 1
- superpathway of taurine degradation: 1, 2
- adenine and adenosine salvage II: 1, 1
- L-citrulline biosynthesis: 1, 2
- (8E,10E)-dodeca-8,10-dienol biosynthesis: 1, 6
- ethylene biosynthesis I (plants): 1, 1
- Fructose and mannose metabolism: 1, 1
- L-alanine biosynthesis I: 1, 1
- Phenylalanine metabolism: 1, 4
- Pyruvate metabolism: 1, 1
- 3-oxoadipate degradation: 1, 5
- L-homoserine biosynthesis: 1, 1
- naphthalene degradation (aerobic): 1, 2
- Ubiquinone and other terpenoid-quinone biosynthesis: 1, 3
- L-arginine biosynthesis II (acetyl cycle): 1, 1
- trehalose biosynthesis I: 1, 1
- L-asparagine degradation I: 1, 1
- ATP biosynthesis: 1, 9
- (aminomethyl)phosphonate degradation: 1, 1
- pyruvate fermentation to butanoate: 1, 1
- Fatty Acid Degradation: 1, 2
- beta-alanine biosynthesis II: 1, 1
- D-glucarate degradation I: 1, 1
- Peptidoglycan biosynthesis: 1, 3
- chlorogenic acid degradation: 1, 1
- methylerythritol phosphate pathway II: 1, 1
- Lysine biosynthesis: 1, 1
- pentose phosphate pathway (non-oxidative branch): 1, 1
- pyrimidine nucleobases salvage II: 1, 1
- reductive TCA cycle I: 1, 2
- phosphatidate metabolism, as a signaling molecule: 1, 1
- L-asparagine degradation III (mammalian): 1, 2
- ribose phosphorylation: 1, 1
- superpathway of tetrahydrofolate biosynthesis and salvage: 1, 1
- L-methionine degradation I (to L-homocysteine): 1, 1
- adenine and adenosine salvage III: 1, 1
- L-glutamate degradation V (via hydroxyglutarate): 1, 2
- glutaryl-CoA degradation: 1, 1
- superpathway of coenzyme A biosynthesis I (bacteria): 1, 1
- purine deoxyribonucleosides salvage: 1, 1
- superpathway of guanine and guanosine salvage: 1, 1
- Cysteine and methionine metabolism: 1, 1
- anaerobic aromatic compound degradation (Thauera aromatica): 1, 1
- ketogluconate metabolism: 1, 1
- pyrimidine deoxyribonucleotides dephosphorylation: 1, 1
- pyrimidine deoxyribonucleotides de novo biosynthesis II: 1, 1
- xanthine and xanthosine salvage: 1, 1
- polyisoprenoid biosynthesis (E. coli): 1, 2
- alginate biosynthesis I (algal): 1, 1
- jadomycin biosynthesis: 1, 5
- superpathway of fucose and rhamnose degradation: 1, 1
- TCA cycle IV (2-oxoglutarate decarboxylase): 1, 1
- superpathway of L-methionine biosynthesis (by sulfhydrylation): 1, 2
- aldoxime degradation: 1, 2
- glycerol-3-phosphate to cytochrome bo oxidase electron transfer: 1, 1
- L-tyrosine degradation I: 1, 1
- thiamine salvage II: 1, 1
- glucose degradation (oxidative): 1, 2
- L-arginine degradation VIII (arginine oxidase pathway): 1, 1
- glutathione-peroxide redox reactions: 1, 0
- rubber biosynthesis: 1, 1
- Entner-Doudoroff pathway II (non-phosphorylative): 1, 2
- 2,4-dinitrotoluene degradation: 1, 1
- superpathway of 4-aminobutanoate degradation: 1, 1
- adenine and adenosine salvage I: 1, 1
- superpathway of L-aspartate and L-asparagine biosynthesis: 1, 1
- 4-hydroxyphenylacetate degradation: 1, 3
- superpathway of L-cysteine biosynthesis (fungi): 1, 1
- creatinine degradation I: 1, 4
- alkylnitronates degradation: 1, 1
- purine deoxyribonucleosides degradation I: 1, 1
- pyrimidine deoxyribonucleotide phosphorylation: 1, 1
- toluene degradation IV (aerobic) (via catechol): 1, 2
- superpathway of glycol metabolism and degradation: 1, 1
- L-glutamate biosynthesis III: 1, 2
- pyrimidine ribonucleosides salvage III: 1, 1
- Butanoate metabolism: 1, 1
- fructose degradation: 1, 1
- S-adenosyl-L-methionine cycle I: 1, 1
- aerobic respiration I (cytochrome c): 1, 13
- lipoate biosynthesis and incorporation III (Bacillus): 1, 1
- glycogen biosynthesis III (from alpha-maltose 1-phosphate): 1, 1
- D-galacturonate degradation II: 1, 1
- 2-methylcitrate cycle I: 1, 1
- indole-3-acetate degradation: 1, 3
- trans-4-hydroxy-L-proline degradation I: 1, 1
- L-methionine biosynthesis I: 1, 1
- L-tyrosine biosynthesis II: 1, 1
- thiamine diphosphate biosynthesis II (Bacillus): 1, 1
- pyruvate fermentation to acetate and lactate I: 1, 3
- superpathway of cytosolic glycolysis (plants), pyruvate dehydrogenase and TCA cycle: 1, 3
- superpathway of coenzyme A biosynthesis III (mammals): 1, 1
- flavin biosynthesis III (fungi): 1, 1
- L-arginine degradation V (arginine deiminase pathway): 1, 1
- heme a biosynthesis: 1, 1
- glycolysis IV (plant cytosol): 1, 1
- glycerol degradation I: 1, 1
- ferulate and sinapate biosynthesis: 1, 1
- superpathway of salicylate degradation: 1, 2

Biomass reaction overall biomass assembly: 0.003 generic lipopolysaccharides (mass) [cytosol] + 0.2 generic rna (mass) [cytosol] + 0.028 generic peptidoglycan (mass) [extraorganism] + 0.032 generic dna (mass) [cytosol] + 0.002 triacylglycerol (mass) [cytosol] + 0.041 generic phospholipid (mass) [cytosol] + 0.032 generic cofactor molecule (mass) [cytosol] + 0.633 generic protein (mass) [cytosol] + 0.006 generic wax esters (mass) [cytosol] + 0.002 generic fatty acid chain for free molecules (mass) [cytosol] + 40 h2o [cytosol] + 0.021 generic free polysaccharide (mass) [cytosol] + 40 atp [cytosol] => 40 phosphate [cytosol] + 40 adp [cytosol]